ethyl hexanoate
Drosophila melanogaster, Comparative Toxicogenomics Database, MeSH C079237

Ethyl hexanoate results in increased activity of protein:
- Or22a (PMID 17103386)

Effects on cell and tissue processes:
- ethyl hexanoate results in increased detection of chemical stimulus involved in sensory perception of smell, in Olfactory Receptor Neurons (PMID 17103386)
- ethyl hexanoate results in increased olfactory receptor activity, in Olfactory Receptor Neurons (PMID 17103386)
